MNXR112002: R08457

Reaction: papaverine (MNXM12584) = (R)-norreticuline (MNXM5391)
Not balanced or not checked.
Compounds:
- papaverine (MNXM12584; chebi:28241), C20H21NO4, charge 0, SMILES COC1=C(OC)C=C(CC2=NC=CC3=CC(OC)=C(OC)C=C32)C=C1
- (R)-norreticuline (MNXM5391; chebi:28658), C18H21NO4, charge 0, SMILES COC1=CC2=C(C=C1O)[C@@H](CC1=CC(O)=C(OC)C=C1)NCC2

The same reaction in each source database:
- ModelSEED rxn12103 (R08457): N-Norreticuline = Papaverine
